Phosphatidylethanolamine biosynthesis in Wolbachia pipientis wMel

Class: Phospholipid metabolism

Sub-pathway: phosphatidylethanolamine from CDP-diacylglycerol
Step 2 of 2: Phosphatidylserine decarboxylase proenzyme, gene psd (WD_1049), UniProt Q73GB0, EC 4.1.1.65
  a 1,2-diacyl-sn-glycero-3-phospho-L-serine + H(+) = a 1,2-diacyl-sn-glycero-3-phosphoethanolamine + CO2 [RHEA:20828]
  Cofactors: pyruvate
  Location: Cell membrane; Peripheral membrane protein
  Evidence for the pathway: by sequence model
